N-(3-Oxohexanoyl)homoserine lactone
KEGG compound C11839

Properties:
* Formula: C10H15NO4
* Exact mass: 213.1001
* Mol weight: 213.23

Cross-references:
* CAS: 76924-95-3
* PubChem: 14001
* ChEBI: 29640
* NIKKAJI: J1.006.254C
